MNXR205787: reaction in the MetaNetX namespace

Reaction: (24E)-3alpha,7alpha-dihydroxy-5beta-cholest-24-en-26-oyl-CoA + 2 H(+) + 2 NADP(+) + 3 H2O = 3alpha,7alpha,24-Trihydroxy-5beta-cholestanoyl-CoA + O2 + 2 NADPH
Mass and charge balanced.
Compounds:
- (24E)-3alpha,7alpha-dihydroxy-5beta-cholest-24-en-26-oyl-CoA (MNXM1104117; chebi:87700), C48H74N7O19P3S, charge -4, SMILES C/C(=C\CC[C@@H](C)[C@H]1CC[C@H]2[C@@H]3[C@H](O)C[C@@H]4C[C@H](O)CC[C@]4(C)[C@H]3CC[C@]12C)C(=O)SCCNC(=O)CCNC(=O)[C@H](O)C(C)(C)COP(=O)([O-])OP(=O)([O-])OC[C@H]1O[C@@H](N2C=NC3=C2N=CN=C3N)[C@H](O)[C@@H]1OP(=O)([O-])[O-]
- H(+) (MNXM1; mnx:PROTON), H, charge 1, SMILES [H+]
- NADP(+) (MNXM5; chebi:58349), C21H25N7O17P3, charge -3, SMILES NC(=O)C1=CC=C[N+]([C@@H]2O[C@H](COP(=O)([O-])OP(=O)([O-])OC[C@H]3O[C@@H](N4C=NC5=C4N=CN=C5N)[C@H](OP(=O)([O-])[O-])[C@@H]3O)[C@@H](O)[C@H]2O)=C1
- H2O (WATER; mnx:WATER), H2O, charge 0, SMILES [H]O[H]
- 3alpha,7alpha,24-Trihydroxy-5beta-cholestanoyl-CoA (MNXM1583102; vmhM:thcholoylcoa), C48H80N7O20P3S, charge 0, SMILES CC(C(=O)SCCNC(=O)CCNC(=O)[C@H](O)C(C)(C)COP(=O)(O)OP(=O)(O)OC[C@H]1O[C@@H](N2C=NC3=C2N=CN=C3N)[C@H](O)[C@@H]1OP(=O)(O)O)C(O)CC[C@@H](C)[C@H]1CC[C@H]2[C@@H]3[C@H](O)C[C@@H]4C[C@H](O)CC[C@]4(C)[C@H]3CC[C@]12C
- O2 (MNXM735438; chebi:15379), O2, charge 0, SMILES O=O
- NADPH (MNXM738702; chebi:57783), C21H26N7O17P3, charge -4, SMILES NC(=O)C1=CN([C@@H]2O[C@H](COP(=O)([O-])OP(=O)([O-])OC[C@H]3O[C@@H](N4C=NC5=C4N=CN=C5N)[C@H](OP(=O)([O-])[O-])[C@@H]3O)[C@@H](O)[C@H]2O)C=CC1

The same reaction in each source database:
- VMH HSD17B42x: 2 h + O2 + 3alpha,7alpha,24-Trihydroxy-5beta-cholestanoyl-CoA + 2 Nicotinamide adenine dinucleotide phosphate - reduced => 3alpha,7alpha-Dihydroxy-5beta-cholest-24-enoyl-CoA + 3 Water + 2 Nicotinamide adenine dinucleotide phosphate
